Ether lipid metabolism in Caenorhabditis elegans
Subsystem of Yilmaz2016 - Genome scale metabolic model - Caenorhabditis elegans (iCEL1273) (BioModels MODEL1604210000), a genome-scale metabolic model of Caenorhabditis elegans. It holds 19 reactions and 22 genes.

reaction | equation | compartment | EC | gene rule | PMID
1-Acyl-glycerone-3-phosphate:long-chain-alcohol O-3-phospho-2-oxopropanyltransferase | 1-Acyl-glycerone 3-phosphate + hydroxy alkyl chain <=> R total + Alkyl-glycerone 3-phosphate + H+ | cytosol | - | ads-1 | -
1-acylglycerone phosphate reductase | Alkyl-glycerone 3-phosphate + H+ + Nicotinamide adenine dinucleotide phosphate - reduced <=> 1-Alkyl-sn-glycerol 3-phosphate + Nicotinamide adenine dinucleotide phosphate | cytosol | - | TBD | -
Acyl-CoA:1-alkyl-sn-glycero-3-phosphate 2-O-acyltransferase | R total 6 Coenzyme A + 1-Alkyl-sn-glycerol 3-phosphate => 2-Acyl-1-alkyl-sn-glycero-3-phosphate + Coenzyme A | cytosol | - | unknown gene | -
1-Alkyl-2-acyl-sn-glycero-3-phosphate phosphohydrolase | 2-Acyl-1-alkyl-sn-glycero-3-phosphate + H2O => 1-alkyl 2-acylglycerol + Phosphate | cytosol | - | plpp-1.3 [F13E6.5] or plpp-1.1 [F53C3.13] or plpp-1.2 [T28D9.3] | -
CDPethanolamine:1-alkyl-2-acylglycerol ethanolaminephosphotransferase | 1-alkyl 2-acylglycerol + CDPethanolamine <=> 1-alkyl 2-acylglycerol 3-phosphoethanolamine + CMP + H+ | cytosol | - | cept-1 | -
alkyl acyl glycerophosphoethanolamine desaturase | 1-alkyl 2-acylglycerol 3-phosphoethanolamine + H+ + Nicotinamide adenine dinucleotide phosphate - reduced + O2 <=> 1-alkenyl 2-acylglycerol 3-phosphoethanolamine plasmalogen + 2 H2O + Nicotinamide adenine dinucleotide phosphate | cytosol | - | unknown gene | -
O-1-Alk-1-enyl-2-acyl-sn-glycero-3-phosphoethanolamine + CMP = 1-Alkenyl-2-acylglycerol + CDP-ethanolamine | 1-alkenyl 2-acylglycerol 3-phosphoethanolamine plasmalogen + CMP + H+ <=> 1-Alkenyl-2-acylglycerol + CDPethanolamine | cytosol | - | cept-1 or ept-1 [F54D7.2] | -
Plasmenylethanolamine 2-acylhydrolase | 1-alkenyl 2-acylglycerol 3-phosphoethanolamine plasmalogen + H2O => 1-Alkenylglycerophosphoethanolamine + R total 6 + H+ | cytosol | - | ipla-2 [F47A4.5] or ipla-3 [W07A8.2] | -
Lysoplasmalogen ethanolamine phosphohydrolase | 1-Alkenylglycerophosphoethanolamine + H2O <=> 1-(1-Alkenyl)-sn-glycerol + Ethanolamine phosphate + H+ | cytosol | - | T03G6.3 or enpp-1 [C27A7.1] or C27A7.3 or F13H10.5 | -
O-1-Alk-1-enyl-2-acyl-sn-glycero-3-phosphoethanolamine phosphatidohydrolase | 1-alkenyl 2-acylglycerol 3-phosphoethanolamine plasmalogen + H2O <=> 2-Acyl-1-(1-alkenyl)-sn-glycero-3-phosphate + Ethanolamine + H+ | cytosol | - | pld-1 or (F09G2.8 or T05C3.6 or Y51A2D.13) | -
alkyl acylglycerol phosphocholine transferase | 1-alkyl 2-acylglycerol + CDPcholine <=> 1-alkyl 2-acylglycerol 3-phosphocholine + CMP + H+ | cytosol | - | cept-2 | -
Plasmanylcholine 2-acylhydrolase | 1-alkyl 2-acylglycerol 3-phosphocholine + H2O => 1-Alkyl-2-lyso-sn-glycero-3-phosphocholine + R total 6 + H+ | cytosol | - | ipla-2 [F47A4.5] or ipla-3 [W07A8.2] | -
Acetyl-CoA:1-alkyl-sn-glycero-3-phosphate 2-O-acetyltransferase | Acetyl-CoA + 1-Alkyl-sn-glycerol 3-phosphate => Coenzyme A + 2-Acetyl-1-alkyl-sn-glycero-3-phosphate | cytosol | - | unknown gene | -
1-Alkyl-2-acetyl-sn-glycero-3-phosphate phosphohydrolase | 2-Acetyl-1-alkyl-sn-glycero-3-phosphate + H2O => 2-Acetyl-1-alkyl-sn-glycerol + Phosphate | cytosol | - | unknown gene | -
CDP-choline:1-alkyl-2-acetylglycerol cholinephosphotransferase | CDPcholine + 2-Acetyl-1-alkyl-sn-glycerol <=> CMP + Platelet-activating factor + H+ | cytosol | - | cept-2 | -
Platelet-activating factor acetylhydrolase | Platelet-activating factor + H2O => 1-Alkyl-2-lyso-sn-glycero-3-phosphocholine + Acetate + H+ | cytosol | - | ((paf-1 or paf-2) or C27A7.5) or lis-1 | -
Boundary reactions, cytosol, leaves the system: 2-Acyl-1-(1-alkenyl)-sn-glycero-3-phosphate; 1-Alkenyl-2-acylglycerol; 1-(1-Alkenyl)-sn-glycerol.